The Bacterial-type Pore-forming Toxin (B-PFT) Family (TC 1.C.75)
============================================================

Transporter Classification Database family. Class 1: Channels/Pores; subclass 1.C: Pore-Forming Toxins (Proteins and Peptides).

The Serratia marcescens hemolysin, ShlA, represents the prototype of a growing family of pore-forming toxins. Although only S. marcescens hemolysin has been studied in great molecular detail, available bacterial genome sequences reveal Serratia hemolysin homologues in additional species. This family of toxins has little in common with the pore forming toxins of E. coli type (RTX toxins), the Staphylococcus aureus α-toxin or the thiol activated toxin of group A β-hemolytic streptococci (Streptolysin O) (Hertle, 2005). Studies on erythrocytes, eukaryotic cells and artificial black lipid membranes, have shown that the mechanism of pore formation by ShlA is different from other pore-forming toxins. The S. marcescens hemolysin proteins ShlB and ShlA, exhibit homologues in Proteus mirabilis, Haemophilus ducreyi, Yersinia pestis, Yersinia enterocolitica, Edwardsiella tarda, Photorhabdus luminescens and Xylella fastidiosa, all γ-proteobacteria. The Serratia protein contains an N-terminal haemagglutination activity domain, suggested to be a carbohydrate-dependent haemagglutination site found in a range of haemagglutinins and haemolysins. It also contains at least 5 central and C-terminal haemagglutination repeats.

The family of Serratia type pore-forming toxins are exported by two partner secretion (TPS; TC #1.B.20). However, ShlA shows greater sequence similarity to regions of members of the autotransporter (AT) proteins, even though ShlB transports ShlA across the outer Serratia membrane (TC #1.B.20.1.1). In fact, residues 40-826 of the ShlA (1608 aas) are homologous to residues 72-896 of the AidA-1 precursor of E. coli (TC #1.B.12.1.1), but residues 962-1256 in ShlA are also homologous to residues 178-455 in AidA-1, and residues 155-318 in ShlA are homologous to residues 26-209 in AidA-1, suggesting the presence of repeat elements. Moreover, ShlA shows significant sequence similarity with the RTX cytotoxin of Vibrio vulnificus in the Clostridial Cytotoxin (CCT) family (TC #1.C.57.3.4). Residues 965-1196 show similarity with the latter residues 17-237, and residues 1180-1396 in ShlA show similarity with the latter residues 57-285, again suggesting the presence of repeat units in ShlA. Our analyses suggest that the S-PFT family is distantly related to both the RTX-toxin (TC #1.C.11) and the CCT (TC #1.C.57) families.

Not only Serratia type pore-forming toxins, but also adhesins from Bordetella pertussis, Erwinia chrysanthemi and Haemophilus influenzae are secreted via TPS systems. The uniqueness of the family is underlined by the fact that activation of ShlA by ShlB strictly requires phosphatidylethanolamine as a cofactor. ShlA undergoes a conformational change during activation (Hertle, 2005).

As an insect pathogen, Xenorhabdus nematophila possesses an arsenal of virulence factors, one of which is XhlA, required for full virulence towards Manduca sexta larvae. Lrp (leucine-responsive regulatory protein), FlhDC (master regulator of flagella synthesis), and iron (II) limitation positively influenced xhlA transcript levels, suggesting that XhlA is linked to nutrient acquisition and motility. Cowles and Goodrich-Blair 2005 examined its cellular targets and found that XhlA is a cell-surface associated haemolysin that lysed the two most prevalent types of insect immune cells (granulocytes and plasmatocytes) as well as rabbit and horse erythrocytes. Thus, the need for xhlA for full virulence and XhlA activity towards insect immune cells suggests that this haemolysin functions in immune evasion during infection.

The reaction catalyzed by the ShlA Serratia toxin and other homologous toxins is:

small molecule (in) small molecule (out)